SORT1: pathway-derived functional interactions
Reactome functional interaction network. Organism: Homo sapiens.

SORT1 acts on [activation] CASP6, CYCS, MAPK10, MAPK8, MAPK9, PRDM4, SMPD2, TP53.
SORT1 is acted on by [activation] ADAM17, APH1A, APH1B, NCSTN, PSEN1, PSENEN.
SORT1 is functionally linked, without direction, to [same complex, shared input] BDNF, BEX3, MAGED1, MAGEH1, NDN, NGF, NGFR, NSMCE3, TRAF6, YWHAE, ZNF274.
SORT1 is functionally linked, without direction, to [shared input] E2F1.